Ethylenethiourea
Danio rerio, Comparative Toxicogenomics Database, MeSH D005031

Ethylenethiourea results in increased expression of mRNA:
- acaca, dio1, fasn, igfbp1a, nkx2.4b, pparab, slc5a5, tg, tnfa, tpo, trh, tshba, ugt1ab (PMID 32738127)

Ethylenethiourea results in decreased expression of mRNA:
- amh, dazl, dio2, gja1b, gsdf, igf3, inha, insl3, piwil2, sycp3, wnt4 (PMID 34571837)
- pparg, ttr (PMID 32738127)

Ethylenethiourea affects the expression of mRNA:
- cpt1aa, dio2, dio3b, thrb (PMID 32738127)

Ethylenethiourea results in increased expression of protein modified form:
- foxo3a (PMID 32738127)

Interactions in context:
- [Ethylenethiourea co-treated with Chlorpyrifos] results in increased expression of ACACA mRNA (PMID 32738127)
- [Ethylenethiourea co-treated with Chlorpyrifos] results in increased expression of CPT1AA mRNA (PMID 32738127)
- [Ethylenethiourea co-treated with Chlorpyrifos] results in increased expression of DIO3B mRNA (PMID 32738127)
- [Ethylenethiourea co-treated with Chlorpyrifos] results in increased expression of FASN mRNA (PMID 32738127)
- [Ethylenethiourea co-treated with Chlorpyrifos] affects the expression of FOXO3A protein modified form (PMID 32738127)
- [Ethylenethiourea co-treated with Chlorpyrifos] results in decreased expression of FOXO3A protein (PMID 32738127)
- [Ethylenethiourea co-treated with Chlorpyrifos] affects the expression of IGFBP1A mRNA (PMID 32738127)
- [Ethylenethiourea co-treated with Chlorpyrifos] results in increased expression of SREBF1 protein (PMID 32738127)
- [Ethylenethiourea co-treated with Chlorpyrifos] results in increased expression of TG mRNA (PMID 32738127)
- [Ethylenethiourea co-treated with Chlorpyrifos] results in increased expression of THRAA mRNA (PMID 32738127)
- [Ethylenethiourea co-treated with Chlorpyrifos] results in increased expression of TNFA mRNA (PMID 32738127)
- [Ethylenethiourea co-treated with Chlorpyrifos] results in increased expression of TPO mRNA (PMID 32738127)
- [Ethylenethiourea co-treated with Chlorpyrifos] results in increased expression of TRH mRNA (PMID 32738127)

Effects on cell and tissue processes:
- Ethylenethiourea affects estrogen biosynthetic process, in Testis (PMID 34571837)
- [Ethylenethiourea affects estrogen biosynthetic process] which results in decreased abundance of Estradiol, in Testis (PMID 34571837)
- Ethylenethiourea results in decreased fertilization, in Ovum (PMID 34571837)
- Ethylenethiourea results in decreased male germ cell proliferation, in Testis (PMID 34571837)
- [Ethylenethiourea co-treated with Chlorpyrifos] results in increased negative regulation of thyroid hormone generation, in Tissues (PMID 32738127)
- [Ethylenethiourea co-treated with Chlorpyrifos] results in increased negative regulation of thyroid hormone generation, in Liver (PMID 32738127)
- [[Ethylenethiourea co-treated with Chlorpyrifos] results in increased negative regulation of thyroid hormone generation] which results in decreased abundance of Triiodothyronine, in Tissues (PMID 32738127)
- [[Ethylenethiourea co-treated with Chlorpyrifos] results in increased negative regulation of thyroid hormone generation] which results in decreased abundance of Triiodothyronine, in Liver (PMID 32738127)
- [Ethylenethiourea results in increased negative regulation of thyroid hormone generation] which results in increased expression of TG mRNA, in Thyroid Gland (PMID 30157258)
- Ethylenethiourea inhibits the reaction [Chlorpyrifos results in increased positive regulation of lipid storage], in Liver (PMID 32738127)
- [Ethylenethiourea co-treated with Chlorpyrifos] results in increased positive regulation of multicellular organism growth, in Body Regions (PMID 32738127)
- Ethylenethiourea results in increased positive regulation of thyroid hormone generation, in Tissues (PMID 32738127)
- Ethylenethiourea results in increased positive regulation of thyroid hormone generation, in Liver (PMID 32738127)
- [Ethylenethiourea results in increased positive regulation of thyroid hormone generation] which results in increased abundance of Thyroxine, in Tissues (PMID 32738127)
- [Ethylenethiourea results in increased positive regulation of thyroid hormone generation] which results in increased abundance of Triiodothyronine, in Tissues (PMID 32738127)
- [Ethylenethiourea results in increased positive regulation of thyroid hormone generation] which results in increased abundance of Triiodothyronine, in Liver (PMID 32738127)
- [Ethylenethiourea co-treated with Chlorpyrifos] affects regulation of thyroid hormone generation, in Tissues (PMID 32738127)
- [[Ethylenethiourea co-treated with Chlorpyrifos] affects regulation of thyroid hormone generation] which affects the abundance of Thyroxine, in Tissues (PMID 32738127)
- Ethylenethiourea results in decreased thyroid gland development, in Thyroid Gland (PMID 32738127)
